Mad1l1: innate immunity interactions
Curated in InnateDB. Organism: Mus musculus.

- Gata2 interacts with Mad1l1 (physical association; Gata2 dna, Mad1l1 dna). chromatin immunoprecipitation assay, bone marrow, PMID 21186366
- Ldb1 interacts with Mad1l1 (physical association; Mad1l1 dna). chromatin immunoprecipitation assay, bone marrow, PMID 21186366
- Tal1 interacts with Mad1l1 (physical association; Mad1l1 dna). chromatin immunoprecipitation assay, hematopoietic progenitor cell, hematopoietic cell line, PMID 19346495